Relations of Homo sapiens GDPD1 in HumanCyc, through Pathway Commons
Pathway Commons derived these pairs by rule from the database's reactions. Any PMIDs belong to those reactions, and may not test the pair.

GDPD1 catalyses a step that precedes the step catalysed by GPAM; GPAT2; GPAT3; GPAT4; PGS1; SULT1C3; SULT1E1.
GDPD1 controls consumption of an sn-glycerol 3-phosphate.
GDPD1 controls production of alcohol; sn-glycerol 3-phosphate(2-).